Ligand: Ro-32-0432
Type: synthetic organic

Targets:
1. protein kinase C alpha (inhibitor, inhibition; pIC50 8.0-8.1; bovine; PMID 8114006, 8373348)
2. protein kinase C beta (inhibitor, inhibition; pIC50 7.5-7.5; bovine; PMID 8114006, 8373348)
3. protein kinase C epsilon [Prkce] (inhibitor, inhibition; pIC50 7.0; mouse; PMID 8114006, 8373348)
4. protein kinase C gamma (inhibitor, inhibition; pIC50 7.4-7.4; bovine; PMID 8114006, 8373348)